# URI1 (URI1 prefoldin like chaperone)

Organism: Homo sapiens
Source: TRRUST v2
Content: regulatory links found by sentence-based text mining and checked by hand

Repressed targets (1):
- AR (androgen receptor): PMID 21730289
